L-valine degradation in Streptomyces fradiae (Streptomyces roseoflavus)

Class: Amino-acid degradation

Member: Valine dehydrogenase, gene vdh, UniProt P40176, EC 1.4.1.23
  L-valine + NAD(+) + H2O = 3-methyl-2-oxobutanoate + NH4(+) + NADH + H(+) [RHEA:30763]
  Location: Cytoplasm
  Evidence for the pathway: by similarity
